Reaction: NADH (MNXM10) + H(+) (MNXM1) + 3-oxosphinganine (MNXM559) = sphinganine (MNXM733692) + NAD(+) (MNXM8)
Mass and charge balanced.
Compounds:
- NADH (MNXM10; chebi:57945), C21H27N7O14P2, charge -2, SMILES NC(=O)C1=CN([C@@H]2O[C@H](COP(=O)([O-])OP(=O)([O-])OC[C@H]3O[C@@H](N4C=NC5=C4N=CN=C5N)[C@H](O)[C@@H]3O)[C@@H](O)[C@H]2O)C=CC1
- H(+) (MNXM1; mnx:PROTON), H, charge 1, SMILES [H+]
- 3-oxosphinganine (MNXM559; chebi:58299), C18H38NO2, charge 1, SMILES CCCCCCCCCCCCCCCC(=O)[C@@H]([NH3+])CO
- sphinganine (MNXM733692; chebi:57817), C18H40NO2, charge 1, SMILES CCCCCCCCCCCCCCC[C@@H](O)[C@@H]([NH3+])CO
- NAD(+) (MNXM8; chebi:57540), C21H26N7O14P2, charge -1, SMILES NC(=O)C1=CC=C[N+]([C@@H]2O[C@H](COP(=O)([O-])OP(=O)([O-])OC[C@H]3O[C@@H](N4C=NC5=C4N=CN=C5N)[C@H](O)[C@@H]3O)[C@@H](O)[C@H]2O)=C1

The same reaction in each source database:
- ModelSEED: NAD + DIHYDRO-SPHINGOSINE = NADH + H+ + 3-Dehydrosphinganine

Names: RXN-12641.c; RXN-12641.r
EC numbers: 1.1.1.-
Source identifiers: ModelSEED rxn23068, ModelSEED rxn23069
MetaNetX MNXR176473
